# IL4 signalling
Organism: Mus musculus
Source: CellChatDB v2

Ligand -> receptor pairs (+ joins subunits):
Il3 -> Il3ra+Csf2rb (secreted signaling; KEGG: mmu04060)
Il5 -> Il5ra+Csf2rb (secreted signaling; KEGG: mmu04060)
Csf2 -> Csf2ra+Csf2rb (secreted signaling; KEGG: mmu04060)
Il4 -> Il4ra (secreted signaling; KEGG: mmu04060)
Il4 -> Il4ra+Il13ra1 (secreted signaling; KEGG: mmu04060)
Il4 -> Il4ra+Il13ra2 (secreted signaling; KEGG: mmu04060)
Il13 -> Il4ra+Il13ra1 (secreted signaling; KEGG: mmu04060)
Il13 -> Il4ra+Il13ra2 (secreted signaling; KEGG: mmu04060)
Il13 -> Il13ra1 (secreted signaling; KEGG: mmu04060)
Il13 -> Il13ra2 (secreted signaling; KEGG: mmu04060)

Ligand-side genes: Csf2 (Granulocyte-macrophage colony-stimulating factor); Il13 (Interleukin-13); Il3 (Interleukin-3); Il4 (Interleukin-4); Il5 (Interleukin-5)
Receptor genes: Csf2ra (Granulocyte-macrophage colony-stimulating factor receptor subunit alpha); Csf2rb (Cytokine receptor common subunit beta); Il13ra1 (Interleukin-13 receptor subunit alpha-1); Il13ra2 (Interleukin-13 receptor subunit alpha-2); Il3ra (Interleukin-3 receptor subunit alpha); Il4ra; Il5ra (Interleukin-5 receptor subunit alpha)